# Angelicin
KEGG compound C09060
Also called: Isopsoralen

[Properties]
* Formula: C11H6O3
* Exact mass: 186.0317
* Mol weight: 186.16

[Reactions]
* (+)-Columbianetin + [Reduced NADPH---hemoprotein reductase] + Oxygen <=> Angelicin + [Oxidized NADPH---hemoprotein reductase] + Acetone + 2 H2O (R09002, EC 1.14.14.148, 1.14.13.115)

[Pathways]
* Biosynthesis of various plant secondary metabolites (map00999)
* Biosynthesis of phenylpropanoids (map01061)
* Biosynthesis of secondary metabolites (map01110)

[Classification]
* Phytochemical compounds > Phenylpropanoids > Coumarins > Furanocoumarins

[Cross-references]
* CAS: 523-50-2
* PubChem: 11252
* KNApSAcK: C00002450
* NIKKAJI: J1.579B
